# gyp3

Organism: Schizosaccharomyces pombe
Source: Gene Ontology annotations (PomBase)

Regulated targets (1):
- ypt2 (SPAC9E9.07c), GTPase Ypt2: target of GTPase activator activity, author statement, PMID 40931936

Regulator gene: SPCC4G3.09c, GTPase-activating protein Gyp3
